YDL086W (SGD:S000002244)
Organism: Saccharomyces cerevisiae S288C
Type: Gene Ontology causal activity model

Annotated activities:
- YDL086W has no recorded biological process [GO_REF:0000015]
- YDL086W has no recorded molecular function [GO_REF:0000015]
Other statements:
- YDL086W (located in cytoplasm) [PMID 11914276]
- YDL086W (located in mitochondrion) [PMID 14576278]
- YDL086W (located in mitochondrion) [PMID 16823961]